ribulose 5-phosphate
Homo sapiens, Comparative Toxicogenomics Database, MeSH C031524

Effects on cell and tissue processes:
- [ochratoxin A affects regulation of cellular metabolic process] which results in increased abundance of ribulose 5-phosphate, in Kidney Tubules, Proximal, Cell Line (PMID 30559759)
